CAPZA1
Organism: Homo sapiens
Identifier: P52907
Protein name: F-actin-capping protein subunit alpha-1

Regulation collected from pathway and interaction resources:
1. MAP3K3 (Mitogen-activated protein kinase kinase kinase 3) acts on CAPZA1 [PhosphoPoint, SPIKE; PMID 14743216, 17145710]
2. RIPK3 (Receptor-interacting serine/threonine-protein kinase 3) acts on CAPZA1 [PhosphoPoint, SPIKE; PMID 14743216, 17145710]
3. CHUK (Inhibitor of nuclear factor kappa-B kinase subunit alpha) acts on CAPZA1 [PhosphoPoint, SPIKE; PMID 17145710]
4. CSNK2A1 (Casein kinase II subunit alpha) activates CAPZA1 [HPRD, PhosphoSite, SIGNOR, iPTMnet; PMID 15831458]
5. PIM1 (Serine/threonine-protein kinase pim-1) acts on CAPZA1 [PhosphoSite; PMID 32771000]
6. RCSD1 (CapZ-interacting protein) activates CAPZA1 [SIGNOR; PMID 15850461]
7. AR (Androgen receptor) regulates transcription of CAPZA1 [HTRIdb; PMID 20610535]
8. FOXP3 (Forkhead box protein P3) regulates transcription of CAPZA1 [HTRIdb; PMID 20554955]
9. hsa-miR-7-5p targets the mRNA of CAPZA1 [miRTarBase; PMID 31875904]
10. Phosphorylation at Ser9 by CSNK2A1 [HPRD, PhosphoSite, SIGNOR; PMID 15831458]
11. Phosphorylation at Ser106 by PIM1 [PhosphoSite]
12. Phosphorylation at Ser126 by PIM1 [PhosphoSite]
13. Binding partners, no direction known: ACTB [HINT, HPRD; PMID 35271311, 8639502]; CAPZB [HINT, IntAct; PMID 33961781, 35271311, 37228182, 30021884]; CD2AP [ELM, HINT, HPRD, LMPID; PMID 12690097, 16707503, 20357771, 20625546, 26412145, 32133840, 33961781]; NEB [DOMINO, SPIKE; PMID 16902413]; PLEKHO1 [ELM, LMPID; PMID 15831458, 16707503, 16987810, 20357771, 20625546, 32133840]; S100B [HINT, HPRD, IntAct; PMID 12470955, 12480931, 31837246]; SH3KBP1 [ELM, HINT, HPRD, IntAct, LMPID; PMID 12690097, 20357771, 32133840, 23178720, 33961781, 16707503]

Intercellular roles and location: ecm, extracellular, intracellular